Organism: Homo sapiens

Regulation collected from pathway and interaction resources:
- ATM (Serine-protein kinase ATM) acts on [this gene product] [SPIKE; PMID 17525332]

Intercellular roles and location: intracellular

Target: ARHGAP39
Identifier: Q9C0H5
Protein name: Rho GTPase-activating protein 39